1-Alkenylglycerophosphoethanolamines (cpd21769) in ModelSEED biochemistry

formula C7H15NO6PR, charge 0; SMILES */C=C/OC[C@@H](O)COP(=O)([O-])OCC[NH3+]

Synonyms: a 1-O-(alk-1-enyl)-sn-glycero-3-phosphoethanolamine; a 1-alkenylglycerophosphoethanolamine

MetaCyc 1-Alkenylglycerophosphoethanolamines

Formed in:
- H2O + Alkyl-enyl-acyl-gly-P-EtOH-amines <=> 1-Alkenylglycerophosphoethanolamines + Fatty-Acids (rxn47356)
Consumed in:
- 1-Alkenylglycerophosphoethanolamines + ACYL-COA <=> CoA + Alkyl-enyl-acyl-gly-P-EtOH-amines (rxn17452, EC 2.3.1.121)
- H2O + 1-Alkenylglycerophosphoethanolamines <=> Glycerophosphoethanolamine + Aldehydes (rxn18023, EC 3.3.2.5)
- H2O + 1-Alkenylglycerophosphoethanolamines <=> H+ + Aminoethanol + 1-Alkenyl-phosphoglycerol (rxn41142)
- H2O + 1-Alkenylglycerophosphoethanolamines <=> H+ + Phosphoethanolamine + 1-Alkenyl-glycerol (rxn45936)
- H2O + 1-Alkenylglycerophosphoethanolamines <=> Glycerophosphoethanolamine + Fatty-Aldehydes (rxn46101, EC 3.3.2.2)